An enzyme class
Reactions measured:
- H2O + Complement component C2 <-> Complement component C2a + Complement component C2b
- H2O + Complement component C4 <-> Complement component C4b + Complement component C4a
- H2O + N-Benzoyl-L-arginine ethyl ester <-> Ethanol + N-Benzoyl-L-arginine
- H2O + N-Acetyl-Gly-Lys methyl ester <-> Methanol + N-Acetyl-Gly-Lys
- H2O + N-Carboxybenzyloxyglycine-L-arginine thiobenzyl ester <-> Benzylthiol + N-Carboxybenzyloxyglycine-L-arginine
- H2O + p-Tosyl-L-arginine methyl ester <-> Methanol + p-Tosyl-L-arginine

EC 3.4.21.42, complement subcomponent C_overbar_1s_ (SABIO-RK enzyme)
Other names: C1 esterase; activated complement C1s; complement C_overbar_1r_
Class: Hydrolases > Acting on peptide bonds (peptide hydrolases) > Serine endopeptidases